syt22
Schizosaccharomyces pombe, Gene Ontology annotations (PomBase)

Regulator gene: SPAC11E3.11c, guanyl-nucleotide exchange factor

Targets (1):
- arf6 (SPBC1539.08), ADP-ribosylation factor-like protein Arf6: target of guanyl-nucleotide exchange factor activity, mutant phenotype, during or as part of positive regulation of G2/M transition of mitotic cell cycle, PMID 34958661
